Reaction: 2-Aminobenzoyl-APhenylglycineKAG-3-nitrotyrosine + H2O <-> 2-Aminobenzoyl-APhenylglycineK + AG-3-nitrotyrosine (SABIO-RK)

Streptococcus pyogenes: streptopain (EC 3.4.22.10), speB (P0C0J0). Source: Substrate specificity of the streptococcal cysteine protease (PMID 11553627).
  2-Aminobenzoyl-APhenylglycineKAG-3-nitrotyrosine + H2O => AG-3-nitrotyrosine + 2-Aminobenzoyl-APhenylglycineK
  values for wildtype, pH 7.0: kcat/Km(2-Aminobenzoyl-APhenylglycineKAG-3-nitrotyrosine) 580 M^-1 s^-1